Ingenuity Pathway Analysis (IPA) of genes differentially expressed in LRECb vs
Comparison of the Transcriptomes of Long-Term Label Retaining-Cells and Control Cells Microdissected from Mammary Epithelium: An Initial Study to Characterize Potential Stem/Progenitor Cells. Ratan K. Choudhary, et al. Front Oncol. 2013;3:21. PMC3573348, Figure 2

Ingenuity Pathway Analysis (IPA) of genes differentially expressed in LRECb vs. ECb. Genes that were differentially expressed in LRECb vs. ECb were imported into IPA software, which revealed the involvement of several networks pertinent to LRECb. Network (A) pertains to cellular growth and proliferation and shows a single module with HNF4A at its hub. Network (B) relates to cell cycle and post translational modification. Red color denotes up-regulation in LRECb and green color denotes down-regulation in LRECb relative to control cells. The IPA legend is shown in Figure in Appendix.

Possible Homo sapiens genes, matched automatically to the figure's text: IL22RA1, SSR2, P2RY14, RPS27A, ZCCHC8, CUTC, SIX2, PWP1, DUSP11, JKAMP, TCF12, SRP54, HNF4A, RBM15, TMEM208, UTP18, SLC25A40, SCFD1, ISOC1, SH3BGRL2, FETUB, TRIP11, FGF10, CYP2C9, CASR, POSTN, FGFBP1, CTCF, ZBTB39, HSPA4, GTF2B, NR5A2, TAF1, SUB1, PAM, STARD10, ARID5A, SUPT5H, ERCC8, DDB2, CCNT2, NFE2, BRD4
